Infection-Induced Retrotransposon-Derived Noncoding RNAs Enhance Herpesviral Gene Expression via the NFKB Pathway
Infection-Induced Retrotransposon-Derived Noncoding RNAs Enhance Herpesviral Gene Expression via the NF-κB Pathway. John Karijolich, et al. PLoS Pathog. 2015 Nov;11(11):e1005260. PMC4652899, F7

SINE RNAs are robustly induced in response to MHV68 infection. Through both MAVS-dependent and independent mechanisms, they stimulate the activity of the IKKβ component of the NF-κB pathway. IKKβ is co-opted by the virus to promote phosphorylation of RelA/p65, blunting the NF-κB transcriptional response. Additionally, IKKβ phosphorylates RTA, thereby enhancing viral gene expression and replication.

Text mining of the figure suggests these Homo sapiens genes: ERVW-4, MAVS, CHUK, IKBKB, IKBKG, IKBKE, TBK1, NFKBIA, RELA, SYT1, GORASP1, WNK1, CD40, ARHGEF7, ASCC1, H3P40, RBFOX2, MRGPRF
